Pathway figure: Androgen biosynthesis in the prostate
Paper: New Frontiers in Androgen Biosynthesis and Metabolism. Trevor M. Penning. Curr Opin Endocrinol Diabetes Obes. ;17(3):233-239. PMC3206266, Figure 3
Possible Homo sapiens genes, matched automatically to the figure's text: CYP11A1, CYP17A1, HSD3B1, SRD5A1, AKR1C2, AKR1C3, AKR1C1, HSD17B6

Caption: Androgen biosynthesis in the prostate. Traditional pathway converting DHEA to 5α-DHT is shown in blue. Arrows and genes in blue show altered expression in castrate resistant prostate cancer (CRPC). Arrows and genes in red show the molecular switch that regulates ligand access to the AR. AKR1C2 is also overexpressed in CRPC. Arrows in grey show de novo routes to DHEA and Δ4-androstene-3,17-dione that may contribute to adaptive androgen biosynthesis in CRPC. Open orange arrows show the backdoor pathway to 5α-DHT.
